Wnt5a (MGI:MGI:98958)
Organism: Mus musculus
Type: Gene Ontology causal activity model

Annotated activities:
- Wnt5a has frizzled binding; input Fzd2 [PMID 10893270, PMID 19910923]
- Wnt5a acts causally upstream of or within morphogenesis of an epithelium [PMID 15073149]
- Wnt5a acts causally upstream of or within pericardium morphogenesis [PMID 19795512]
- Wnt5a acts causally upstream of or within Wnt signaling pathway, planar cell polarity pathway (occurs in cochlea) [PMID 17433286]
- Wnt5a acts causally upstream of or within positive regulation of mesenchymal cell proliferation (occurs in midgut) [PMID 19100728]
- Wnt5a acts causally upstream of or within Wnt signaling pathway, planar cell polarity pathway (part of pericardium morphogenesis; occurs in pericardium) [PMID 19056682]
- Wnt5a acts causally upstream of or within Wnt signaling pathway, planar cell polarity pathway (part of cardiac right atrium morphogenesis; occurs in right atrium) [PMID 19056682]
- Wnt5a acts causally upstream of or within notochord morphogenesis (results in morphogenesis of notochord) [PMID 25813538]
- Wnt5a acts causally upstream of or within positive regulation of peptidyl-serine phosphorylation [PMID 17986005]
- Wnt5a acts causally upstream of or within negative regulation of canonical Wnt signaling pathway [GO_REF:0000008, PMID 12952940, PMID 16602827, PMID 18070933, PMID 19910923]
- Wnt5a acts causally upstream of or within canonical Wnt signaling pathway [PMID 16602827, PMID 17804636]
- Wnt5a acts causally upstream of or within convergent extension involved in organogenesis [PMID 17433286, PMID 19795512]
- Wnt5a acts causally upstream of or within establishment of epithelial cell apical/basal polarity (occurs in notochordal sheath cell; occurs in notochord) [PMID 25813538]
- Wnt5a acts causally upstream of or within neural tube closure [PMID 17433286, PMID 19795512]
- Wnt5a acts causally upstream of or within JNK cascade [PMID 12839624]
- Wnt5a acts causally upstream of or within mesenchymal-epithelial cell signaling (occurs in uterine gland) [PMID 15073149]
- Wnt5a acts causally upstream of or within Wnt signaling pathway, planar cell polarity pathway [GO_REF:0000008, PMID 18953410, PMID 19056682]
- Wnt5a acts causally upstream of or within positive regulation of thymocyte apoptotic process [PMID 18070933]
- Wnt5a acts causally upstream of or within negative regulation of axon extension involved in axon guidance [PMID 16723543]
- Wnt5a acts causally upstream of or within positive regulation of cytokine production [PMID 23677472]
- Wnt5a acts causally upstream of or within post-anal tail morphogenesis [PMID 19795512]
- Wnt5a acts causally upstream of or within ameboidal-type cell migration (occurs in midgut; results in movement of epithelial cell) [PMID 19100728]
- Wnt5a acts causally upstream of or within embryo development [PMID 10021340]
- Wnt5a acts causally upstream of or within positive regulation of cartilage development [PMID 18991062]
- Wnt5a acts causally upstream of or within positive regulation of peptidyl-threonine phosphorylation [PMID 17986005]
- Wnt5a acts causally upstream of or within hypophysis morphogenesis [PMID 15037319]
- Wnt5a acts causally upstream of or within limb morphogenesis [PMID 19795512]
- Wnt5a acts causally upstream of or within urinary bladder development (results in development of bladder) [PMID 18804104]
- Wnt5a acts causally upstream of or within somite development [PMID 25813538]
- Wnt5a acts causally upstream of or within positive regulation of cell population proliferation [PMID 9160667]
- Wnt5a acts causally upstream of or within hindgut morphogenesis [PMID 18804104]
- Wnt5a acts causally upstream of or within convergent extension involved in axis elongation (occurs in trunk paraxial mesenchyme) [PMID 25813538]
- Wnt5a acts causally upstream of or within paraxial mesoderm formation [PMID 25813538]
- Wnt5a acts causally upstream of or within convergent extension involved in axis elongation (occurs in notochord) [PMID 25813538]
- Wnt5a acts causally upstream of or within regulation of branching involved in mammary gland duct morphogenesis [PMID 17898001]
- Wnt5a acts causally upstream of or within negative regulation of fibroblast growth factor receptor signaling pathway [PMID 18351662]
- Wnt5a acts causally upstream of or within Wnt signaling pathway, planar cell polarity pathway (part of axis elongation (occurs in trunk paraxial mesenchyme); occurs in trunk paraxial mesenchyme) [PMID 25813538]
- Wnt5a acts causally upstream of or within embryonic digit morphogenesis [PMID 19795512]
- Wnt5a acts causally upstream of or within Wnt signaling pathway, planar cell polarity pathway (part of outflow tract morphogenesis; occurs in outflow tract) [PMID 19056682]
- Wnt5a acts causally upstream of or within mesodermal to mesenchymal transition involved in gastrulation [PMID 25813538]
- Wnt5a acts causally upstream of or within cell-cell signaling [PMID 9889131]
- Wnt5a acts causally upstream of or within cell migration (occurs in pancreas; results in movement of type B pancreatic cell) [PMID 16246260]
- Wnt5a acts causally upstream of or within positive regulation of epithelial cell proliferation (occurs in midgut) [PMID 19100728]
- Wnt5a acts causally upstream of or within Wnt signaling pathway, planar cell polarity pathway (part of ventricular septum morphogenesis; occurs in interventricular septum) [PMID 19056682]
- Wnt5a acts causally upstream of or within positive regulation of JUN kinase activity [PMID 19300477]
- Wnt5a acts causally upstream of or within signal transduction [PMID 9889131]
- Wnt5a acts causally upstream of or within uterus development (results in development of uterine gland) [PMID 15073149]
- Wnt5a acts causally upstream of or within positive regulation of meiotic nuclear division [PMID 20106871]
- Wnt5a acts causally upstream of or within dopaminergic neuron differentiation [PMID 18953410]
- Wnt5a acts causally upstream of or within primitive streak formation [PMID 19795512]
- Wnt5a acts causally upstream of or within intracellular protein localization (occurs in auditory hair cell; occurs in organ of Corti; primary input Vangl2) [PMID 17433286]
- Wnt5a acts causally upstream of or within embryonic limb morphogenesis [PMID 10021340]
- Wnt5a acts causally upstream of or within regulation of protein localization [PMID 24305805]
- Wnt5a acts causally upstream of or within cochlea morphogenesis [PMID 17433286]
- Wnt5a acts causally upstream of or within Wnt signaling pathway, planar cell polarity pathway (part of mediolateral intercalation (occurs in notochord); occurs in notochord) [PMID 25813538]
- Wnt5a acts causally upstream of or within anterior/posterior pattern specification (occurs in tail) [PMID 19795512]
- Wnt5a acts causally upstream of or within positive regulation of protein catabolic process [GO_REF:0000008]
- Wnt5a acts causally upstream of or within male gonad development (results in development of testis) [PMID 18804104, PMID 19100252]
- Wnt5a acts causally upstream of or within kidney development [PMID 27002738]
- Wnt5a acts causally upstream of or within lung development [PMID 12142021]
- Wnt5a acts causally upstream of or within inner ear morphogenesis [PMID 18991062]
- Wnt5a acts causally upstream of or within protein phosphorylation [PMID 17898001]
- Wnt5a acts causally upstream of or within somitogenesis [PMID 19795512]
- Wnt5a acts causally upstream of or within anterior/posterior pattern specification (occurs in female reproductive system) [PMID 15073149]
- Wnt5a acts causally upstream of or within Wnt signaling pathway, calcium modulating pathway (occurs in thymus; occurs in thymocyte) [PMID 18070933]
- Wnt5a acts causally upstream of or within midgut development (results in development of midgut) [PMID 19100728]
- Wnt5a acts causally upstream of or within convergent extension [PMID 17433286]
- Wnt5a acts causally upstream of or within hematopoietic stem cell proliferation (occurs in liver; acts on population of hematopoietic stem cell) [PMID 9160667]
- Wnt5a acts causally upstream of or within lateral sprouting involved in mammary gland duct morphogenesis [PMID 17898001]
- Wnt5a acts causally upstream of or within establishment of planar polarity (occurs in midbrain floor plate) [PMID 18953410]
- Wnt5a acts causally upstream of or within negative regulation of BMP signaling pathway [PMID 18351662]
- Wnt5a acts causally upstream of or within Wnt signaling pathway, planar cell polarity pathway (occurs in midgut; occurs in epithelial cell) [PMID 19300477]
- Wnt5a acts causally upstream of or within Wnt signaling pathway, planar cell polarity pathway (part of axis elongation (occurs in notochord); occurs in notochord) [PMID 25813538]
- Wnt5a acts causally upstream of or within cell migration [PMID 17986005]
- Wnt5a acts causally upstream of or within Wnt signaling pathway, planar cell polarity pathway (part of axis elongation) [PMID 25813538]
- Wnt5a acts causally upstream of or within digestive tract morphogenesis [PMID 19300477]
- Wnt5a acts causally upstream of or within positive regulation of endocytosis [PMID 24305805]
- Wnt5a acts causally upstream of or within Wnt signaling pathway, planar cell polarity pathway (occurs in stomach fundus epithelium; occurs in epithelial cell) [PMID 19300477]
- Wnt5a acts causally upstream of or within non-canonical Wnt signaling pathway (occurs in dendritic cell) [PMID 23677472]
- Wnt5a acts causally upstream of or within type B pancreatic cell development (occurs in pancreas; results in development of type B pancreatic cell) [PMID 16246260]
- Wnt5a acts causally upstream of or within mammary gland branching involved in thelarche [PMID 17898001]
- Wnt5a acts causally upstream of or within negative regulation of epithelial cell proliferation (occurs in mammary gland duct) [PMID 17898001]
- Wnt5a acts causally upstream of or within cervix development (results in development of cervix uteri) [PMID 15073149]
- Wnt5a acts causally upstream of or within animal organ morphogenesis [PMID 9889131]
- Wnt5a acts causally upstream of or within tube closure [PMID 19100728]
- Wnt5a acts causally upstream of or within Wnt signaling pathway, planar cell polarity pathway (part of left ventricular cardiac muscle tissue morphogenesis; occurs in left ventricle cardiac muscle) [PMID 19056682]
- Wnt5a acts causally upstream of or within Wnt signaling pathway, planar cell polarity pathway (part of left ventricular cardiac muscle tissue morphogenesis; occurs in left atrium cardiac muscle) [PMID 19056682]
- Wnt5a acts causally upstream of or within development of primary male sexual characteristics [PMID 19100252]
- Wnt5a acts causally upstream of or within negative regulation of prostatic bud formation [PMID 18804104]
- Wnt5a acts causally upstream of or within Wnt signaling pathway, planar cell polarity pathway (part of right ventricular cardiac muscle tissue morphogenesis; occurs in right atrium cardiac muscle) [PMID 19056682]
- Wnt5a acts causally upstream of or within Wnt signaling pathway [PMID 11092808, PMID 16115200]
- Wnt5a acts causally upstream of or within dopaminergic neuron differentiation (occurs in midbrain; results in acquisition of features of dopaminergic neuron) [PMID 18953410]
- Wnt5a acts causally upstream of or within positive regulation of protein phosphorylation [PMID 15143170]
- Wnt5a acts causally upstream of or within vagina development (results in development of vagina) [PMID 15073149]
- Wnt5a acts causally upstream of or within positive regulation of cell-cell adhesion mediated by cadherin [PMID 10893270]
- Wnt5a acts causally upstream of or within negative chemotaxis (occurs in cerebral cortex) [PMID 16723543]
- Wnt5a acts causally upstream of or within Wnt signaling pathway, planar cell polarity pathway (part of neural tube closure; occurs in neural tube) [PMID 19056682]
- Wnt5a acts causally upstream of or within hematopoietic stem cell proliferation (occurs in liver; acts on population of Kit and Sca1-positive hematopoietic stem cell) [PMID 9160667]
- Wnt5a acts causally upstream of or within Wnt signaling pathway, planar cell polarity pathway (part of right ventricular cardiac muscle tissue morphogenesis; occurs in right ventricle cardiac muscle) [PMID 19056682]
- Wnt5a acts causally upstream of or within heart looping [PMID 19795512]
- Wnt5a acts causally upstream of or within axis elongation [PMID 19100728, PMID 19795512]
- Wnt5a acts causally upstream of or within Wnt signaling pathway, planar cell polarity pathway (part of atrial cardiac muscle tissue morphogenesis (occurs in right atrium auricular region cardiac muscle); occurs in right atrium auricular region cardiac muscle) [PMID 19056682]
- Wnt5a acts causally upstream of or within determination of left/right symmetry [PMID 24091014]
- Wnt5a acts causally upstream of or within Wnt signaling pathway, planar cell polarity pathway (part of atrial cardiac muscle tissue morphogenesis (occurs in left atrium auricular region cardiac muscle); occurs in left atrium auricular region cardiac muscle) [PMID 19056682]
- Wnt5a acts causally upstream of or within neural tube development (results in development of neural tube) [PMID 19795512]
- Wnt5a acts causally upstream of or within epithelial cell proliferation involved in mammary gland duct elongation (occurs in mammary gland duct) [PMID 17898001]
- Wnt5a has protein binding; input Sfrp2 [PMID 17462603]
- Wnt5a has protein binding; input Lrp6 [PMID 19056682]
- Wnt5a has protein binding; input Wls [PMID 33324648]
- Wnt5a has protein binding; input Porcn [PMID 10866835]
- Wnt5a has protein binding; input Cthrc1 [PMID 18606138]
- Wnt5a has protein binding; input Ror2 [PMID 12839624, PMID 18606138]
- Wnt5a has signaling receptor binding [PMID 9889131]
- Wnt5a has signaling receptor binding; input Ryk [PMID 16723543]
Other statements:
- Wnt5a (located in extracellular matrix) [PMID 8167409]